Reaction: Indoleamine 2,3-dioxygenase + Fe(2+) + heme b + O2 = Enzyme-ferrous Fe(II) heme-O2 complex
Not balanced or not checked.
Compounds:
- Indoleamine 2,3-dioxygenase (MNXM1137497; sabiorkM:32238)
- Fe(2+) (MNXM1370983; chebi:29033), Fe, charge 2, SMILES [Fe+2]
- heme b (MNXM249; chebi:60344), C34H30FeN4O4, charge -2, SMILES C=CC1=C(C)C2=CC3=C(C=C)C(C)=C4C=C5C(C)=C(CCC(=O)[O-])C6=[N+]5[Fe-2]5(N7C(=CC1=[N+]25)C(C)=C(CCC(=O)[O-])C7=C6)N43
- O2 (MNXM735438; chebi:15379), O2, charge 0, SMILES O=O
- Enzyme-ferrous Fe(II) heme-O2 complex (MNXM1137547; sabiorkM:32386)

The same reaction in each source database:
- SABIO-RK: O2 + Fe2+ + Heme + Indoleamine 2,3-dioxygenase = Enzyme-ferrous Fe(II) heme-O2 complex

Names: indoleamine 2,3-dioxygenase
EC numbers: 1.13.11.52 (indoleamine 2,3-dioxygenase)
Source identifiers: SABIO-RK 15909
MetaNetX MNXR195272
